Regulon: SMb20667 regulon
Organism: Rhizobium etli CFN 42
Source: RegPrecise 3
Regulator type: Transcription factor
Size: 5 genes in 2 operons
Method: comparative genomics reconstruction; positions are relative to the first gene's start codon
Biological process: Sugar utilization
Regulator family: LacI
Regulator locus tag: RHE_PF00344
Regulog: SMb20667 - Rhizobiales

Regulated operons:
Operon ygbJ-ygbM-ygbK
  Sites: TTTTGGCAGCGCTGCCATTT at -99 (score 6.6); GAATGGCAGCGCTGCCAAAA at -45 (score 6.6)
  ygbJ (RHE_PF00345): 3-hydroxyacid dehydrogenase/reductase
  ygbM (RHE_PF00346): Hydroxypyruvate isomerase (EC 5.3.1.22)
  ygbK (RHE_PF00347): Uncharacterized protein conserved in bacteria
Operon SMb20667-ygbL
  Sites: TTTTGGCAGCGCTGCCATTC at -310 (score 6.6); AAATGGCAGCGCTGCCAAAA at -256 (score 6.6)
  SMb20667 (RHE_PF00344): Putative transcriptional regulator SMb20667, LacI family
  ygbL (RHE_PF00343): Ribulose-5-phosphate 4-epimerase and related epimerases and aldolases
